6-Hydroxy-3,7-dimethyloctanoate (cpd18049) in ModelSEED biochemistry

formula C10H19O3, charge -1; SMILES CC(CCC(O)C(C)C)CC(=O)[O-]; InChIKey IQBGVZDRJBTLDN-UHFFFAOYSA-M

KEGG C18067; ChEBI 64223

Formed in:
- H2O + 7-Isopropyl-4-methyloxepan-2-one => H+ + 6-Hydroxy-3,7-dimethyloctanoate (rxn14397, EC 3.1.1.83)
- H2O + Mentholactone => H+ + 6-Hydroxy-3,7-dimethyloctanoate (rxn15886, EC 3.1.1.83)